Organism: Homo sapiens
Assembly: Heterotetramer

Components:
RBX1 (E3 ubiquitin-protein ligase RBX1, UniProt P62877), 1 copy
SKP1 (S-phase kinase-associated protein 1, UniProt P63208), 1 copy
CUL1 (Cullin-1, UniProt Q13616), 1 copy
FBXO39 (F-box only protein 39, UniProt Q8N4B4), 1 copy

PDB structures: 1LDJ
Evidence: biological system reconstruction evidence based on inference from background scientific knowledge used in manual assertion (ECO:0005547)
References: PMID 34445249, PMID 15520277

Complex: SCF E3 ubiquitin ligase complex, FBXO39 variant
Complex Portal accession: CPX-7979
Also called: SCF-FBXO39 complex; CRL1-FBXO39 complex; SCF-FBX39 complex

E3 ubiquitin ligase which catalyzes the transfer of ubiquitin from an E2 enzyme to a substrate bound to a substrate receptor by promoting the formation of an isopeptide bond between the Ub carboxy-terminus and specific lysine side chains on the substrate.

Properties: The cullin protein (CUL1) acts as an assembly factor that provides a scaffold for assembly of a RING box-domain protein (RBX1), the adaptor protein (SKP1) and a substrate receptor. CUL1 consists of an N-terminal helical region that adopts a long stalk-like structure and binds the SKP1-F box protein, and a C-terminal globular domain that binds RBX1. CUL1 binds the SKP1-F box protein complex through the N-terminal portion of its first cullin repeat interacting with both SKP1 and the F-box motif

Gene Ontology: ubiquitin binding (GO:0043130); ubiquitin protein ligase activity (GO:0061630); SCF ubiquitin ligase complex (GO:0019005); SCF-dependent proteasomal ubiquitin-dependent protein catabolic process (GO:0031146)